Organism: Vibrio campbellii (strain ATCC BAA-1116)

Member: N-acetylmuramic acid 6-phosphate etherase, gene murQ (VIBHAR_00989), UniProt A7MTC9, EC 4.2.1.126
  N-acetyl-D-muramate 6-phosphate + H2O = N-acetyl-D-glucosamine 6-phosphate + (R)-lactate [RHEA:26410]
  Function: Specifically catalyzes the cleavage of the D-lactyl ether substituent of MurNAc 6-phosphate, producing GlcNAc 6-phosphate and D-lactate. Together with AnmK, is also required for the utilization of anhydro-N-acetylmuramic acid (anhMurNAc) either imported from the medium or derived from its own cell wall murein, and thus plays a role in cell wall recycling.
  Evidence for the pathway: by sequence model

Pathway: N-acetylmuramate degradation (amino-sugar metabolism) in Vibrio campbellii (strain ATCC BAA-1116).
